# Lacto-N-fucopentaitol I
KEGG glycan G00535
Also called: Lacto-N-fucopentaose I; LNF-I; (Gal)2 (Glc)1 (GlcNAc)1 (LFuc)1

[Properties]
Mass: 853.8
Composition: (Gal)2 (Glc)1 (GlcNAc)1 (LFuc)1

[References]
Wang WT and Zopf D. Liquid ion-exchange chromatography under pressure of milk oligosaccharides using a pulsed amperometric detector. Carbohydr Res 189:1-11 (1989) PMID:2776132
Viseux N et al. Structural analysis of permethylated oligosaccharides by electrospray tandem mass spectrometry. Anal Chem 69:3193-8 (1997) PMID:9271064
Chaturvedi P et al. Fucosylated human milk oligosaccharides vary between individuals and over the course of lactation. Glycobiology 11:365-72 (2001) PMID:11425797
Donald AS and Feeney J. Separation of human milk oligosaccharides by recycling chromatography. First isolation of lacto-N-neo-difucohexaose II and 3'-Galactosyllactose from this source. Carbohydr Res 178:79-91 (1988) PMID:3274083
Kobata A. The third chains of living organisms--a trail of glycobiology that started from the third floor of building 4 in NIH. Arch Biochem Biophys 426:107-21 (2004) PMID:15158661
Katayama T et al. Molecular cloning and characterization of Bifidobacterium bifidum 1,2-alpha-L-fucosidase (AfcA), a novel inverting glycosidase (glycoside hydrolase family 95). J Bacteriol 186:4885-93 (2004) PMID:15262925
